Tegafur + [Reduced NADPH---hemoprotein reductase] + Oxygen <=> 5-FU + Succinic aldehyde + [Oxidized NADPH---hemoprotein reductase] + H2O
KEGG reaction R08225

Equation
Tegafur + [Reduced NADPH---hemoprotein reductase] + Oxygen <=> 5-FU + Succinic aldehyde + [Oxidized NADPH---hemoprotein reductase] + H2O

Compounds
H2O (C00001, H2O)
Oxygen (C00007, O2)
[Reduced NADPH---hemoprotein reductase] (C03024)
[Oxidized NADPH---hemoprotein reductase] (C03161)
5-FU (C07649, C4H3FN2O2)
Tegafur (C12673, C8H9FN2O3)
Succinic aldehyde (C16835, C4H6O2)

Substrate-product pairs
5-FU / Tegafur (RC00063)
Tegafur / Succinic aldehyde (RC02297)

Pathways
Drug metabolism - other enzymes (map00983)

Enzymes
(EC 1.14.14.-)

Orthologs
cytochrome P450 family 2 subfamily A6 (CYP2A6, K17683): human CYP2A6, CYP2A7

Comment
CYP2A6
multi-step reaction
intermediate (5'-hydroxytegafur)
